# SET domain-containing protein 4
KEGG ortholog K27277
Symbol: SETD4
EC: 2.1.1.-, 2.1.1.364

Functional classification
  KEGG Orthology (KO) > Brite Hierarchies > Protein families: genetic information processing > Chromosome and associated proteins
  Enzymes > 2. Transferases > 2.1  Transferring one-carbon groups > 2.1.1  Methyltransferases > 2.1.1.364  [histone H3]-lysine4 N-methyltransferase
  Chromosome and associated proteins > Eukaryotic type > Histone modification proteins > HMTs (histone methyltransferases) > HKMTs (histone lysine methyltransferases)

Genes in model organisms
  Homo sapiens (human): SETD4
  Mus musculus (house mouse): Setd4
  Drosophila melanogaster (fruit fly): CG33230
  Caenorhabditis elegans (nematode): set-29
  Rattus norvegicus (rat): Setd4
  Danio rerio (zebrafish): setd4

Cross-references
  GO: 0042799 0042800

References
  Ye S et al. SET Domain-Containing Protein 4 Epigenetically Controls Breast Cancer Stem Cell Quiescence. Cancer Res 79:4729-4743 (2019) doi:10.1158/0008-5472.CAN-19-1084
